Fhl2: innate immunity interactions
Curated in InnateDB. Organism: Mus musculus.

Egr2 interacts with Fhl2 (physical association; Fhl2 dna). chromatin immunoprecipitation assay, CD4-positive helper T cell, lymphoid tissue, PMID 23548837
Fhl2 physically interacts with Ctnnb1 (physical interaction). two hybrid, PMID 12370240; gst pull down, PMID 12370240; coimmunoprecipitation, skeletal muscle myoblast, myoblast cell line, PMID 12370240
Fhl2 physically interacts with Traf6 (physical interaction). anti tag coimmunoprecipitation, kidney cell line, PMID 16184196; coimmunoprecipitation, osteoclast, bone marrow, PMID 16184196